Regulon: DosR regulon
Organism: Mycobacterium marinum M
Source: RegPrecise 3
Regulator type: Transcription factor
Regulation mode: activator
Size: 66 genes in 34 operons
Method: comparative genomics reconstruction; positions are relative to the first gene's start codon
Biological process: Dormancy
Effector: Oxygen; Carbon monoxide; Nitric oxide
Regulator family: LuxR
Regulator locus tag: MMAR_3480, MMAR_1516
Regulog: DosR - Actinomycetales

Regulated operons:
Operon Rv2623 usp
  Site: GAGTGACAAACGGCTCTG at -104 (score 3.8)
  Rv2623 usp (MMAR_2077): universal stress protein
Operon fdxA-Rv2005c
  Site: AAAGGTCTTTGGTCCCTG at -74 (score 4.6)
  fdxA (MMAR_2994): 4Fe-4S ferredoxin, iron-sulfur binding protein
  Rv2005c (MMAR_2993): universal stress protein
Operon Rv3134c-dosR-dosS
  Sites: TAGGGACCAATGGCACTG at -102 (score 4.6); TCGGGACCAACGCCTCTG at -81 (score 3.9)
  Rv3134c (MMAR_1515): universal stress protein
  dosR (MMAR_1516): two component transcriptional regulator, DosR
  dosS (MMAR_1517): two-component sensor histidine kinase, DosS
Operon nitroreductase-MMAR_3474-MMAR_3473
  Site: GAAGGACCAACGGCCCTG at -74 (score 4.7)
  nitroreductase (MMAR_3475): nitroreductase
  MMAR_3474: 3-oxoacyl-(acyl-carrier protein) synthase
  MMAR_3473: 3-oxoacyl-[acyl-carrier-protein] synthase III
Operon MAV_2507-Rv2004c
  Sites: CCGGGACCGCTGGCCTGC at -289 (score 3.4); CAGGGCCGTTTGGCCCCG at -214 (score 4.6)
  MAV_2507 (MMAR_3477): universal stress protein
  Rv2004c (MMAR_3476): hypothetical protein
Operon MAV_2505
  Site: CGGGGGCCAAAGGCCCTT at -70 (score 4.1)
  MAV_2505 (MMAR_3487): nitroreductase
Operon Rv3131-Rv1733c-MMAR_3500-MMAR_3499-MMAR_3498-MMAR_3497-MMAR_3496
  Site: AATGGCACAAAGTCCCTC at -100 (score 3.7)
  Rv3131 (MMAR_3502): nitroreductase
  Rv1733c (MMAR_3501): probable conserved transmembrane protein
  MMAR_3500: ferredoxin
  MMAR_3499: flavodoxin oxidoreductase
  MMAR_3498: NADH ubiquinone oxidoreductase, 20 kDa subunit
  MMAR_3497: oxidoreductase
  MMAR_3496: hypothetical protein
Operon MMAR_3503
  Sites: CGAAGTCCTAAGGCCCGG at -149 (score 3.8); CTGGGTATTACGGCCCTA at -126 (score 4)
  MMAR_3503: metal cation transporter p-type ATPase
Operon MMAR_3705-desA
  Site: CAAGGACTTTCGGCCCTA at -68 (score 4.8)
  MMAR_3705: hypothetical protein
  desA (MMAR_3704): fatty acid desaturase
Operon fadD11_1-MMAR_2070
  Sites: TAGGGTCTTACGTCCCGA at -219 (score 4.7); GGATGACTTTGGGCCCTA at -153 (score 4.1)
  fadD11_1 (MMAR_2071): long-chain-fatty-acid-CoA ligase, FadD11_1
  MMAR_2070: hypothetical protein, eRF1_3 family
Operon MMAR_3392
  Sites: GTGGGACGAATGGCTCCC at -125 (score 3.5); ATGGGCCTAAAGACCCGT at -102 (score 4)
  MMAR_3392: hypothetical protein
Operon Erg3_1
  Site: CCGGGCCTTTTGGCCCTG at -94 (score 4.6)
  Erg3_1 (MMAR_2691): membrane-bound C-5 sterol desaturase Erg3_1
Operon MMAR_2069
  Site: GCGTGACATTCGGCCCTG at -54 (score 4)
  MMAR_2069: hypothetical protein, , probably phosphoribosyltransferase
Operon MMAR_1426
  Sites: TAGGGCCGATAGTCCCCG at -419 (score 4.8); CATTGACATTGGTCCCTA at -260 (score 4.1)
  MMAR_1426: hypothetical protein
Operon DGAT
  Site: TGAGGACCAAAGTCATTG at -79 (score 4.1)
  DGAT (MMAR_2649): wax-dgat acyltransferase
Operon Rv1996
  Site: AAGGGACCAACGCCTCCT at -113 (score 3.7)
  Rv1996 (MMAR_5410): universal stress protein
Operon ctpH_1
  Site: TAGTGACGAAAGACCCGC at -177 (score 4)
  ctpH_1 (MMAR_1228): metal cation transporting ATPase, P-type ATPase superfamily
Operon DGAT-MMAR_1520
  Site: GAGGGACCTTTGGCCCTG at -93 (score 4.8)
  DGAT (MMAR_1519): wax-dgat acyltransferase
  MMAR_1520: hypothetical protein
Operon acs_1-MMAR_3489-MMAR_3490-MMAR_3491-MMAR_3492-MAV_4110-MMAR_3494
  Sites: AAGGGCCTTTGGCCCCCG at -266 (score 4.1); CGACGACATAGGGCCCCG at -245 (score 3.6)
  acs_1 (MMAR_3488): acetyl-coenzyme A synthetase Acs_1
  MMAR_3489: pyruvate dehydrogenase E1 component (alpha subunit)
  MMAR_3490: pyruvate dehydrogenase E1 component (beta subunit)
  MMAR_3491: pyruvate dehydrogenase (E2 component)
  MMAR_3492: hypothetical protein
  MAV_4110 (MMAR_3493): hypothetical protein
  MMAR_3494: PE-PGRS family protein
Operon acrA1_1-DGAT
  Site: GCGGGTCGAAAGGCCCAT at -101 (score 3.8)
  acrA1_1 (MMAR_5272): multi-functional enzyme with acyl-CoA-reductase activity AcrA1_1
  DGAT (MMAR_5271): wax-dgat acyltransferase
Operon MMAR_2738-adhA
  Site: TGAGGCCGTACTGCCCCT at -158 (score 3.7)
  MMAR_2738: hypothetical protein
  adhA (MMAR_2739): alcohol dehydrogenase
Operon otsB1
  Site: CCGGGACTTTTGTCACCA at -119 (score 4.1)
  otsB1 (MMAR_2257): trehalose-6-phosphate phosphatase
Operon MSMEG_3935
  Site: CGAGGACCTTTGGCCCTG at -52 (score 4.5)
  MSMEG_3935 (MMAR_0944): hypothetical protein
Operon acg
  Site: GAATGACGAATGACCCTA at -59 (score 3.9)
  acg (MMAR_1522): nitroreductase
Operon DGAT
  Sites: CAGGGACTTACGGCTGGC at -146 (score 3.6); AAGGGCCCTTAGGCCCTC at -123 (score 4.7)
  DGAT (MMAR_3403): wax-dgat acyltransferase
Operon usp
  Site: TGGGGTCCATGGACTCTG at -138 (score 4.2)
  usp (MMAR_2995): universal stress protein
Operon gltD-MMAR_3408-MMAR_3409-MMAR_3410
  Site: CAGGGTCAGAAGTCCCTA at -75 (score 4.5)
  gltD (MMAR_3407): NADH-dependent glutamate synthase (small subunit) GltD
  MMAR_3408: Pyruvate:ferredoxin (flavodoxin) oxidoreductase
  MMAR_3409: dihydroorotate dehydrogenase
  MMAR_3410: pyruvate dikinase
Operon Rv3131
  Site: CAGGGCCAAAGGTCCCTC at -116 (score 4.8)
  Rv3131 (MMAR_1518): nitroreductase
Operon hspX-Mb2055c-pfkB
  Site: CGGGGACTTCCGTCCCTA at -87 (score 4.7)
  hspX (MMAR_3484): heat shock protein HspX_1
  Mb2055c (MMAR_3483): Erythromycin esterase
  pfkB (MMAR_3482): probable phosphofructokinase
Operon DGAT
  Site: TAGGGACTTCTGACCCTG at -52 (score 4.5)
  DGAT (MMAR_3406): wax-dgat acyltransferase
Operon MMAR_2072-DGAT-MMAR_2074-Rv2625c-usp
  Sites: TAGGGCCCAAAGTCATCC at -119 (score 4.1); TCGGGACGTAAGACCCTA at -53 (score 4.7)
  MMAR_2072: hypothetical protein
  DGAT (MMAR_2073): wax-dgat acyltransferase
  MMAR_2074: hypothetical protein
  Rv2625c (MMAR_2075): conserved transmembrane alanine and leucine rich protein
  usp (MMAR_2076): universal stress protein
Operon MAV_3502
  Site: AGGTGACTTACGGCCCTA at -94 (score 4.3)
  MAV_3502 (MMAR_3486): hypothetical protein
Operon usp
  Sites: CGGGGCCAAACGGCCCTG at -106 (score 4.6); GCAGGCCAGCGGTCCCGG at -31 (score 3.4)
  usp (MMAR_3478): universal stress protein
Operon usp
  Site: AGCGGTCCAACGGCCCTC at -79 (score 3.8)
  usp (MMAR_3481): universal stress protein
